Relations of Homo sapiens ZNF689 in Comparative Toxicogenomics Database, through Pathway Commons
Gene-to-gene relations here were derived automatically, often by joining two papers through a shared chemical. They need not mean that one gene acts on the other.

ZNF689 has its expression controlled by INS [PMID 28628672].
ZNF689 is affected by 2,3,7,8-tetrachlorodibenzodioxine [PMID 29704546]; 3-isobutyl-1-methyl-7H-xanthine [PMID 28628672]; Arsenic [PMID 25304211]; CGP 52608 [PMID 28238834]; CH-223191 [PMID 29704546]; N(alpha)-methyl-L-tryptophan [PMID 31054353]; acrylamide [PMID 32763439]; atrazine [PMID 22378314]; bisphenol A [PMID 28628672]; bisphenol F [PMID 28628672]; copper(II) sulfate [PMID 19549813]; cyclosporin A [PMID 25562108]; dexamethasone [PMID 28628672]; doxorubicin [PMID 29803840]; indometacin [PMID 28628672]; methyl methanesulfonate [PMID 23649840]; paracetamol [PMID 21420995]; temozolomide [PMID 31758290]; urethane [PMID 28818685]; valproic acid [PMID 23179753, 25979313, 28001369, 29154799].
ZNF689 is in a complex with RORA.